Reaction: Unknown (MNXM1104963) + Te-Adenosyl-L-tellurohomocysteine (MNXM169208) = 2-Oleoyl-1-stearoyl-sn-glycero-3-phosphoglycerol (MNXM163658) + Te-Adenosyl-L-telluromethionine (MNXM169209)
Not balanced or not checked.

The same reaction in each source database:
- SABIO-RK: Te-Adenosyl-L-telluromethionine + 2-Oleoyl-1-stearoyl-sn-glycero-3-phosphoglycerol = Unknown + Te-Adenosyl-L-tellurohomocysteine

Names: cyclopropane-fatty-acyl-phospholipid synthase
EC numbers: 2.1.1.79 (cyclopropane-fatty-acyl-phospholipid synthase)
Source identifiers: SABIO-RK 7639
MetaNetX MNXR133401
